MNXR171297: hexose oxidase

Reaction: H2O2 (MNXM732620) + lactobiono-1,5-lactone (MNXM746951) = beta-lactose (MNXM734837) + O2 (MNXM735438)
Mass and charge balanced.
EC numbers: 1.1.3.5 (hexose oxidase)

The same reaction in each source database:
- Rhea 59352: beta-lactose + O2 = lactobiono-1,5-lactone + H2O2
